Signaling Network for Patterning of Neuronal Connectivity in the Drosophila Brain
A Signaling Network for Patterning of Neuronal Connectivity in the Drosophila Brain. Mohammed Srahna, et al. PLoS Biol. 2006 Nov;4(11):e348. PMC1592317, F9

Our data suggest the following model of DCN axon extension and retraction. DCN axons extend due to active JNK signal. These axons encounter Wnt5 and probably Wnt2 as well, resulting in activation of Disheveled. Disheveled, via its DEP domain, has a negative effect on the activity of the Rac GTPase, thus keeping JNK signaling active. After DCN axons cross the second optic chiasm they encounter a spatially regulated FGF/Branchless signal that activates the FGFR/Breathless pathway. Breathless in turn activates Rac, which inhibits JNK signaling in a subset of axons. These axons then retract back toward the lobula. The wide expression of the different components of these pathways and the modulation of JNK phosphorylation by Dsh and Rac in whole-head extracts strongly suggests that this model may apply to many neuronal types.

Text mining of the figure suggests these Homo sapiens genes: FGF11, FGF7, FGF8, FGFR2, FGF6, RAC3, FGF4, WNT11, FGF13, WNT2B, FGF14, FGF3, WNT10B, FGFR3, FGF18, FGF5, WNT8B, FGF2, FGF12, FGF9, FGFR4, FGFRL1, FGF23, WNT3A, FGF17, FGFR1, FGF19, RAC1, RAC2, WNT8A, FGF1, FGF22, WNT5B, FGF10, FGF20, RHOG, MAPK10, MAPK9, FGF16, WNT9A, FGF21, WNT7B, WNT16, WNT5A, WNT6, MAPK8, WNT2, WNT3, WNT4, WNT7A, WNT10A, WNT1, WNT9B
